EDNRB: pathway-derived functional interactions
Reactome functional interaction network. Organism: Homo sapiens.

EDNRB acts on [activation] MAPK14, SLC9A3.
EDNRB acts on [catalysis, same complex, shared input] GNA11.
EDNRB acts on and is inhibited (-) by [activation, inhibition] ALX3, FOXD3, SOX2.
EDNRB is acted on by [catalysis, shared input] CYSLTR1, CYSLTR2.
EDNRB is acted on by [expression control] SP1.
EDNRB is functionally linked, without direction, to [same complex, shared input] EDN1, EDN2, EDN3, GNA14, GNA15, GNAI1, GNAI2, GNAI3, GNAO1, GNAQ, GNAZ, GNB1, GNG2, PLCB1, PLCB2, PLCB3.
EDNRB is functionally linked, without direction, to [same reaction] CREB1, CTNNB1, LEF1, MITF, SNAI2, SOX10, TBX3.
EDNRB is inhibited by (-) [inhibition] PAX3.